Pholcodine (INN)
KEGG drug D07385

Properties:
* Formula: C23H30N2O4
* Exact mass: 398.2206
* Mol weight: 398.49

Efficacy:
* Antitussive

Targets:
* OPRM1

Pathways of the targets:
* Neuroactive ligand-receptor interaction (hsa04080)

Classification:
* Anatomical Therapeutic Chemical (ATC) classification > R RESPIRATORY SYSTEM > R05 COUGH AND COLD PREPARATIONS > R05D COUGH SUPPRESSANTS, EXCL. COMBINATIONS WITH EXPECTORANTS > R05DA Opium alkaloids and derivatives > R05DA08 Pholcodine
* Target-based classification of drugs > G Protein-coupled receptors > Rhodopsin family > Opioid > OPRM1
* Narcotics and psychotropics in Japan [br08308.html] > Narcotics by Control Act Article 2 Table 1 (76 substances)

Comment:
* Opium alkaloid
* ATC code: R05DA08

Cross-references:
* CAS: 509-67-1
* PubChem: 51091721
* LigandBox: D07385
* NIKKAJI: J6.252I
